The most significant Ingenuity Pathway Analysis (IPA) network of differentially regulated proteins in the MHO group compared to those from the MUHO group
A Proteomics-Based Approach Reveals Differential Regulation of Urine Proteins between Metabolically Healthy and Unhealthy Obese Patients. Hicham Benabdelkamel, et al. Int J Mol Sci. 2019 Oct;20(19):4905. PMC6801506, F3

Schematic representation of the most significant Ingenuity Pathway Analysis (IPA) network of differentially regulated proteins in the MHO group compared to those from the MUHO group. IPA analysis indicated a functional interaction of networks, and the highest score of 40 was mostly related to cellular compromise, inflammatory response, and cancer. NF-κB and p38 mitogen-activated protein (MAP) kinases are indicated as central nodes that were deregulated in MUHO. Nodes in green and red correspond to downregulated and upregulated proteins in MHO vs. MUHO groups, respectively. Uncolored nodes are proposed by IPA and indicate potential targets that were functionally coordinated with the differentially expressed proteins. Solid lines indicate direct molecular interactions, and dashed lines represent indirect interactions.

Automatic matches of the figure's words to Homo sapiens gene names (unchecked): ANAPC7, NRAS, KRT10, IGHG2, UNK, AMBP
